Ligand: SQ-29548
Type: synthetic organic

Targets:
1. TP receptor [Tbxa2r] (antagonist; pKi 7.9; mouse; PMID 9313928)
2. TP receptor [TBXA2R] (antagonist, selective; pKi 8.1-9.1; human; PMID 16604093, 10634944, 2975605)